Causal activity model. Organism: Mus musculus.

1. protein serine kinase activity, enabled by Sik2 [direct assay: PMID 21084751]
   input: Kat2b [PMID 21084751]
   part of: negative regulation of transcription by RNA polymerase II [PMID 21084751]
   directly negatively regulates (-) step 2 (Kat2b protein-lysine-acetyltransferase activity); step 6 (Acaca acetyl-CoA carboxylase activity) [direct assay: PMID 21084751]; step 5 (Fasn fatty acid synthase activity) [direct assay: PMID 21084751]

2. protein-lysine-acetyltransferase activity, enabled by Kat2b [direct assay: PMID 21084751]
   occurs in: nucleus [PMID 21084751]
   output: Mlxipl [PMID 21084751]
   part of: positive regulation of transcription by RNA polymerase II [PMID 21084751]
   directly positively regulates (+) step 4 (Mlxipl DNA-binding transcription activator activity, RNA polymerase II-specific) [direct assay: PMID 21084751]

3. RNA polymerase II-specific DNA-binding transcription factor binding, enabled by Mlx [direct assay: PMID 18606808]
   input: Mlxipl [PMID 18606808]
   occurs in: nucleus [PMID 18606808]
   part of: positive regulation of transcription by RNA polymerase II [PMID 14742444]
   directly positively regulates (+) step 4 (Mlxipl DNA-binding transcription activator activity, RNA polymerase II-specific) [direct assay: PMID 14742444]

4. DNA-binding transcription activator activity, RNA polymerase II-specific, enabled by Mlxipl [mutant phenotype: PMID 15496471]
   occurs in: nucleus [PMID 15496471]
   part of: positive regulation of transcription by RNA polymerase II [PMID 15496471]
   indirectly positively regulates (+) step 6 (Acaca acetyl-CoA carboxylase activity) [mutant phenotype: PMID 15496471]; step 5 (Fasn fatty acid synthase activity) [mutant phenotype: PMID 15496471]

5. fatty acid synthase activity, enabled by Fasn [direct assay: PMID 16054098]
   occurs in: cytosol [PMID 16054098]
   part of: lipid biosynthetic process [PMID 16054098]

6. acetyl-CoA carboxylase activity, enabled by Acaca [genetic interaction: PMID 17210641]
   occurs in: cytosol [PMID 17210641]
   part of: lipid biosynthetic process [PMID 17210641]

7. positive regulation of transcription by RNA polymerase II
   occurs in: hepatocyte [PMID 21084751]
   positively regulates (+) step 9 (lipid biosynthetic process) [mutant phenotype: PMID 15496471]

8. negative regulation of transcription by RNA polymerase II
   negatively regulates (-) step 9 (lipid biosynthetic process) [direct assay: PMID 21084751]

9. lipid biosynthetic process
   occurs in: hepatocyte [PMID 21084751]

Gene products: Acaca, Fasn, Kat2b, Mlx, Mlxipl, Sik2

Model: positive regulation of transcription from RNA polymerase II promoter by glucose 2 (Mouse)